Signal transduction pathways involved in Ha-ras-mediated AEG-1 induction
Astrocyte elevated gene-1 (AEG-1) is a target gene of oncogenic Ha-ras requiring phosphatidylinositol 3-kinase and c-Myc. Seok-Geun Lee, et al. Proc Natl Acad Sci U S A. 2006 Nov 14;103(46):17390-17395. PMC1859939, Fig. 5

Hypothetical model of signal transduction pathways involved in Ha-ras-mediated AEG-1 induction. Ha-ras activates the PI3K signaling cascade, resulting in increased binding of Myc/Max to the AEG-1 promoter, and augments AEG-1 expression. AEG-1 activates the NF-κB pathway that regulates expression of genes involved in migration and invasion and thus plays a crucial role in Ha-ras-mediated tumor progression.

Candidate Homo sapiens genes, from OCR of the figure and alias matching: GSK3B, MAX, MYC
